Reaction: NAD+ + 5alpha-Androstane-17beta-ol-3-one <-> NADH + H+ + 5alpha-Androstane-3,17-dione (SABIO-RK)

Homo sapiens: 3beta(or 20alpha)-hydroxysteroid dehydrogenase (EC 1.1.1.210), AKR1D1 (P51857). Source: Conversion of human steroid 5β-reductase (AKR1D1) into 3β-hydroxysteroid dehydrogenase by single point mutation E120H: example of perfect enzyme engineering (PMID 22437839).
  NAD+ + 5alpha-Androstane-17beta-ol-3-one => H+ + NADH + 5alpha-Androstane-3,17-dione
  values for mutant E120H, pH 7.0, 37.0 °C: Km(5alpha-Androstane-17beta-ol-3-one) 8e-07 M, kcat(5alpha-Androstane-17beta-ol-3-one) 0.0058 s^-1, kcat/Km(5alpha-Androstane-17beta-ol-3-one) 7300 M^-1 s^-1
Homo sapiens: 3alpha-hydroxysteroid 3-dehydrogenase (EC 1.1.1.357).
  5alpha-Androstane-17beta-ol-3-one + NAD+ => 5alpha-Androstane-3,17-dione + H+ + NADH; rate law Michaelis-Menten; pH 7, 37 °C; concentration(NAD+) 0.0023 M, kcat/Km(5alpha-Androstane-17beta-ol-3-one) 19 M^-1 s^-1, Km(5alpha-Androstane-17beta-ol-3-one) 1.53e-05 ± 3.3e-06 M, concentration(5alpha-Androstane-17beta-ol-3-one) 2e-07 to 6e-05 M, kcat 0.00028 ± 2e-05 s^-1
Homo sapiens: 3(or 17)beta-hydroxysteroid dehydrogenase (EC 1.1.1.51), HSD17B10 (Q99714). Source: Human brain short chain L-3-hydroxyacyl coenzyme A dehydrogenase is a single-domain multifunctional enzyme. Characterization of a novel 17beta-hydroxysteroid dehydrogenase (PMID 10329704).
  H+ + NADH + 5alpha-Androstane-3,17-dione => 5alpha-Androstane-17beta-ol-3-one + NAD+; tissue brain
  NAD+ + 5alpha-Androstane-17beta-ol-3-one => H+ + NADH + 5alpha-Androstane-3,17-dione; tissue brain
Homo sapiens: estradiol 17beta-dehydrogenase (EC 1.1.1.62).
  NAD+ + 5alpha-Androstane-17beta-ol-3-one => NADH + H+ + 5alpha-Androstane-3,17-dione; rate law Michaelis-Menten; recombinant; pH 7.4, 37 °C; Vmax 6.333e-07 ± 6.667e-08 mol s^-1 g^-1, Km(5alpha-Androstane-17beta-ol-3-one) 3.1e-07 ± 1.1e-07 M, concentration(unknown compound) 0.001 to 0.01 mg/ml, Vmax/Km(5alpha-Androstane-17beta-ol-3-one) 2.05 l g^-1 s^-1, concentration(5alpha-Androstane-17beta-ol-3-one) 1e-07 to 2e-05 M, concentration(NAD+) 0.001 M
Mesocricetus auratus: 3alpha(17beta)-hydroxysteroid dehydrogenase (NAD+) (EC 1.1.1.239). Source: Demonstration of 3 alpha(17 beta)-hydroxysteroid dehydrogenase distinct from 3 alpha-hydroxysteroid dehydrogenase in hamster liver (PMID 2317205).
  NAD+ + 5alpha-Androstane-17beta-ol-3-one => NADH + 5alpha-Androstane-3,17-dione + H+; tissue liver; rate law Michaelis-Menten; pH 7.5, 25 °C; concentration(NAD+) 0.002 M, concentration(5alpha-Androstane-17beta-ol-3-one) 5e-06 M, kcat 0.006667 s^-1
Mus musculus: estradiol 17beta-dehydrogenase (EC 1.1.1.62), Hsd17b8 (P50171). Source: Characterization of Ke 6, a new 17beta-hydroxysteroid dehydrogenase, and its expression in gonadal tissues (PMID 9712896).
  NAD+ + 5alpha-Androstane-17beta-ol-3-one => NADH + 5alpha-Androstane-3,17-dione + H+; rate law Michaelis-Menten; recombinant; pH 7.4, 37 °C; Km(5alpha-Androstane-17beta-ol-3-one) 3.6e-07 ± 4e-08 M, concentration(5alpha-Androstane-17beta-ol-3-one) 1e-08 to 5e-06 M, concentration(NAD+) 0.001 M, Vmax 1.35e-09 ± 5e-11 mol s^-1 g^-1
Rattus norvegicus: 3(or 17)beta-hydroxysteroid dehydrogenase (EC 1.1.1.51), Akr1c12 (Q2MHD9). Source: Molecular cloning of a novel type of rat cytoplasmic 17beta-hydroxysteroid dehydrogenase distinct from the type 5 isozyme (PMID 16788056).
  NAD+ + 5alpha-Androstane-17beta-ol-3-one => H+ + NADH + 5alpha-Androstane-3,17-dione; tissue liver; rate law Michaelis-Menten; recombinant; pH 7.4, 25 °C; kcat/Km(5alpha-Androstane-17beta-ol-3-one) 2.167e+04 M^-1 s^-1, concentration(NAD+) 0.001 M, Km(5alpha-Androstane-17beta-ol-3-one) 9.1e-06 M, kcat 0.2 s^-1
  NADH + 5alpha-Androstane-3,17-dione + H+ => NAD+ + 5alpha-Androstane-17beta-ol-3-one; tissue liver; rate law Michaelis-Menten; recombinant; pH 7.4, 25 °C; kcat/Km(5alpha-Androstane-3,17-dione) 1167 M^-1 s^-1, concentration(NADH) 0.0001 M, kcat 0.02167 s^-1, Km(5alpha-Androstane-3,17-dione) 1.8e-05 M